# GAS2
Type: protein
Organism: Homo sapiens
Identifier: O43903
Protein name: Growth arrest-specific protein 2

Curated causal relations that act on it:
1. CASP3 (Caspase-3) up-regulates GAS2 by cleavage at Asp278 (MLQISRVdGKTSPIQ).
  Evidence (PMID 10564664; Homo sapiens): We now demonstrate that gas2 is a substrate of caspase-3 but not of caspase-6. Proteolytic processing both in vitro and in vivo is dependent on aspartic residue 279.
2. Caspase 3 complex (complex: CASP3) up-regulates GAS2 by cleavage at Asp278 (MLQISRVdGKTSPIQ).
  Evidence (PMID 10564664; Homo sapiens): We now demonstrate that gas2 is a substrate of caspase-3 but not of caspase-6. Proteolytic processing both in vitro and in vivo is dependent on aspartic residue 279.